Ingenuity pathway analysis
TIMP‐1 expression in human colorectal cancer is associated with TGF‐B1, LOXL2, INHBA1, TNF‐AIP6 and TIMP‐2 transcript profiles. Hanne Offenberg, et al. Mol Oncol. 2008 Oct;2(3):233-240. PMC5527800, Figure 3

Ingenuity pathway analysis. Transcripts up‐regulated in colon adenocarcinomas (n=162) compared to normal mucosa (n=10) are shown in yellow, those down‐regulated in the tumours are shown in blue. (A) A network comprising 20 genes directly or indirectly interacting with TIMP‐1 and investigated in this study. (B,C) The majority of genes located upstream (B) or downstream (C) from TIMP‐1, directly or indirectly being affected by TIMP1 or affecting the TIMP1 expression or activity, respectively, were identified to be differentially expressed in colorectal cancer.

Automatic matches of the figure's words to Homo sapiens gene names (unchecked): AGT, MMP14, TIMP1, TGFB1, CAT, MMP2, CTNNB1, THY1, ACAN, ADAM17, EDNRA, MMP11, ADAMTS1, FOS, A4GALT, CD38, HRAS, NNMT, GAL, CTSG, CD40, EIF2S1, LEP, CD44, INHBA, KLF2, DAG1, JUNB, IGF2, FCER2, HGF, JUND, IGFBP3, LCN2, IRS1, NR0B2, MYC, MMP3, OSM, ICAM1, PLP1, LOXL2, MAPK3, MAPK1, SELL, MME, SP3, TGFBI, PLAT, SMAD7, BGN, PLAU, TG, ST14, PLAUR, SH3PXD2A, PTK2
